Ligand: compound 2 [PMID: 28379944]
Type: synthetic organic

Targets:
AT1 receptor [AGTR1] (antagonist, non-selective; pKi 8.4; human; PMID 28379944)
AT2 receptor [AGTR2] (antagonist, non-selective; pKi 9.5; human; PMID 28379944)